Ortholog: thyroid hormone receptor-associated protein 3
KEGG ortholog K13112
Symbol: THRAP3

[Functional classification]
  KEGG Orthology (KO) > Brite Hierarchies > Protein families: genetic information processing > Spliceosome
  Spliceosome > Complex B > Other components > Complex B specific factors

[Genes in model organisms]
  Homo sapiens (human): THRAP3
  Mus musculus (house mouse): Thrap3
  Rattus norvegicus (rat): Thrap3
  Danio rerio (zebrafish): thrap3b, thrap3a

[References]
  Beli P et al. Proteomic investigations reveal a role for RNA processing factor THRAP3 in the DNA damage response. Mol Cell 46:212-25 (2012) doi:10.1016/j.molcel.2012.01.026
